tRNA(Asp) (cpd11909) in ModelSEED biochemistry

formula C10H12N5O3R, charge 0, mass 251.0

KEGG C01638; BiGG trnaasp

Formed in:
- 4.2 ATP + 0.05 L-Lysyl-tRNA + 0.13 L-Alanyl-tRNA + 0.07 L-Leucyl-tRNA + 0.03 L-Arginyl-tRNA + 0.04 Gln-tRNA(Gln) + 0.2 Glycyl-tRNA(Gly) + 0.02 L-Methionyl-tRNA + 0.04 L-Seryl-tRNA(Ser) + 0.08 L-Valyl-tRNA(Val) + 0.04 L-Prolyl-tRNA(Pro) + 0.02 L-Tyrosyl-tRNA(Tyr) + 0.04 L-Aspartyl-tRNA(Asp) + 0.04 L-Glutamyl-tRNA-Glu + 0.01 L-Histidyl-tRNA(His) + 0.05 L-Threonyl-tRNA(Thr) + 0.02 L-Cysteinyl-tRNA(Cys) + 0.05 L-Isoleucyl-tRNA(Ile) + 0.04 Asn-tRNA(Asn) + 0.02 L-Phenylalanyl-tRNA(Phe) + 0.01 L-Tryptophanyl-tRNA(Trp) <=> 4.2 ADP + 4.2 Phosphate + 0.0988 Protein + 0.02 tRNA(Tyr) + 0.13 tRNA(Ala) + 0.03 tRNA(Arg) + 0.04 tRNA(Asn) + 0.04 tRNA(Asp) + 0.02 tRNA(Cys) + 0.04 tRNA(Gln) + 0.04 tRNA-Glu + 0.2 tRNA(Gly) + 0.01 tRNA(His) + 0.05 tRNA(Ile) + 0.07 tRNA(Leu) + 0.05 tRNA(Lys) + 0.02 tRNA(Met) + 0.02 tRNA(Phe) + 0.04 tRNA(Pro) + 0.04 tRNA(Ser) + 0.05 tRNA(Thr) + 0.01 tRNA(Trp) + 0.08 tRNA(Val) (rxn12192)
- 19974 H2O + 19944 GTP + 1083 L-Alanyl-tRNA + 777 L-Leucyl-tRNA + 449 L-Arginyl-tRNA + 524 Gln-tRNA(Gln) + 934 Glycyl-tRNA(Gly) + 257 L-Methionyl-tRNA + 598 L-Seryl-tRNA(Ser) + 596 L-Valyl-tRNA(Val) + 436 L-Prolyl-tRNA(Pro) + 253 L-Tyrosyl-tRNA(Tyr) + 660 L-Aspartyl-tRNA(Asp) + 612 L-Glutamyl-tRNA-Glu + 177 L-Histidyl-tRNA(His) + 566 L-Threonyl-tRNA(Thr) + 107 L-Cysteinyl-tRNA(Cys) + 506 L-Isoleucyl-tRNA(Ile) + 507 Asn-tRNA(Asn) + 330 L-Phenylalanyl-tRNA(Phe) + 125 L-Tryptophanyl-tRNA(Trp) + 505 L-Lysine-tRNA (Lys) <=> 19944 Phosphate + 19944 GDP + 28346 H+ + 253 tRNA(Tyr) + 1083 tRNA(Ala) + 449 tRNA(Arg) + 507 tRNA(Asn) + 660 tRNA(Asp) + 107 tRNA(Cys) + 524 tRNA(Gln) + 612 tRNA-Glu + 934 tRNA(Gly) + 177 tRNA(His) + 506 tRNA(Ile) + 777 tRNA(Leu) + 505 tRNA(Lys) + 257 tRNA(Met) + 330 tRNA(Phe) + 436 tRNA(Pro) + 598 tRNA(Ser) + 566 tRNA(Thr) + 125 tRNA(Trp) + 596 tRNA(Val) + protein for shewanella MR-1 (aerobic growth) (rxn13742)
- H2O + D-aspartyl-tRNA-Asp <=> H+ + D-Aspartate + tRNA(Asp) (rxn56786)
Consumed in:
- ATP + L-Aspartate + tRNA(Asp) <=> PPi + AMP + H+ + L-Aspartyl-tRNA(Asp) (rxn06936, EC 6.1.1.12, 6.1.1.23)
- ATP + L-Aspartate + tRNA(Asp) <=> PPi + AMP + L-aspartyl-tRNA(asp) (rxn11115)